EC 4.1.1.51: 3-hydroxy-2-methylpyridine-4,5-dicarboxylate 4-decarboxylase

Reaction catalysed:
- 5-hydroxy-6-methylpyridine-3,4-dicarboxylate + H(+) = 3-hydroxy-2-methylpyridine-5-carboxylate + CO2
Other names: 3-hydroxy-2-methylpyridine-4,5-dicarboxylate 4-carboxy-lyase
Class: Lyases (EC 4.-.-.-) > Carbon-carbon lyases (EC 4.1.-.-) > Carboxy-lyases (EC 4.1.1.-)
Rhea reactions: 5-hydroxy-6-methylpyridine-3,4-dicarboxylate + H(+) = 3-hydroxy-2-methylpyridine-5-carboxylate + CO2 (RHEA:13669)
Cofactors recorded on its proteins: Mn(2+) (1)
Pathways recorded on its proteins:
- Cofactor degradation; B6 vitamer degradation (1)

Swiss-Prot proteins (1 in 1 organisms):
- Mesorhizobium japonicum (strain LMG 29417 / CECT 9101 / MAFF 303099) (Mesorhizobium loti (strain MAFF 303099)): mlr6791 (Q988D0)
